Organism: Homo sapiens

## Subunits
Origin recognition complex subunit 2 (ORC2, UniProt Q13416). Component of the origin recognition complex (ORC) that binds origins of replication. DNA-binding is ATP-dependent. The specific DNA sequences that define origins of replication have not been identified yet. ORC is required to assemble the pre-replication complex necessary to initiate DNA replication. Binds histone H3 and H4 trimethylation marks H3K9me3, H3K20me3 and H4K27me3. Stabilizes LRWD1, by protecting it from ubiquitin-mediated proteasomal degradation. Also stabilizes ORC3.
Origin recognition complex subunit 3 (ORC3, UniProt Q9UBD5). Component of the origin recognition complex (ORC) that binds origins of replication. DNA-binding is ATP-dependent. The specific DNA sequences that define origins of replication have not been identified yet. ORC is required to assemble the pre-replication complex necessary to initiate DNA replication. Binds histone H3 and H4 trimethylation marks H3K9me3, H3K27me3 and H4K20me3.
Origin recognition complex subunit 4 (ORC4, UniProt O43929). Component of the origin recognition complex (ORC) that binds origins of replication. DNA-binding is ATP-dependent. The specific DNA sequences that define origins of replication have not been identified yet. ORC is required to assemble the pre-replication complex necessary to initiate DNA replication. Binds histone H3 and H4 trimethylation marks H3K9me3, H3K27me3 and H4K20me3.

Enzyme or complex: ORC 2-4 complex (origin recognition 2-4 complex)